MNXR129375: reaction in the MetaNetX namespace

Reaction: N-Acetyl-(R)-methionine (MNXM168422) = N-acetyl-L-methionine (MNXM731431)
Not balanced or not checked.
Compounds:
- N-Acetyl-(R)-methionine (MNXM168422; sabiorkM:24867)
- N-acetyl-L-methionine (MNXM731431; chebi:71670), C7H12NO3S, charge -1, SMILES CSCC[C@H](NC(C)=O)C(=O)[O-]
EC numbers: 5.1.1

The same reaction in each source database:
- SABIO-RK 10031: N-Acetyl-(S)-methionine = N-Acetyl-(R)-methionine
